N-benzyloxycarbonyl-valyl-leucyl-leucinal
Homo sapiens, Comparative Toxicogenomics Database, MeSH C495708

N-benzyloxycarbonyl-valyl-leucyl-leucinal results in decreased secretion of protein:
- APLP2 (PMID 16279945)

N-benzyloxycarbonyl-valyl-leucyl-leucinal results in decreased secretion of protein alternative form:
- APP (PMID 16279945)
